# anti-BHC110 complex

Organism: Homo sapiens
Source: CORUM
Purification: anti bait coimmunoprecipitation; chromatography technology
Reference: PMID 12493763

Subunits (11):
- GSE1 (Gse1 coiled-coil protein): Genetic suppressor element 1
- GTF2I (general transcription factor IIi): General transcription factor II-I
- HDAC1 (histone deacetylase 1): Histone deacetylase 1
- HDAC2 (histone deacetylase 2): Histone deacetylase 2
- HMG20B (high mobility group 20B): SWI/SNF-related matrix-associated actin-dependent regulator of chromatin subfamily E member 1-related
- KDM1A (lysine demethylase 1A): Lysine-specific histone demethylase 1A
- PHF21A (PHD finger protein 21A): PHD finger protein 21A
- RCOR1 (REST corepressor 1): REST corepressor 1
- ZMYM2 (zinc finger MYM-type containing 2): Zinc finger MYM-type protein 2
- ZMYM3 (zinc finger MYM-type containing 3): Zinc finger MYM-type protein 3
- ZNF217 (zinc finger protein 217): Zinc finger protein 217

Functions: nucleus; DNA topological change; protein deacetylation; negative regulation of DNA-templated transcription; chromosome organization
Disease: XFIM (ZMYM3) is involved in X-linked mental retardation.
